Hordatine A
KEGG compound C08307

Properties:
- Formula: C28H38N8O4
- Exact mass: 550.3016
- Mol weight: 550.65

Reactions:
- 2 p-Coumaroylagmatine <=> Hordatine A (R12993)

Pathways:
- Biosynthesis of various plant secondary metabolites (map00999)
- Metabolic pathways (map01100)
- Biosynthesis of secondary metabolites (map01110)

Classification:
- Phytochemical compounds > Amino acid related compounds > Others > Amines
- Secondary metabolites in pathway maps [br08011.html] > Biosynthetic pathways and modules of secondary metabolites

Cross-references:
- CAS: 7073-64-5
- PubChem: 10505
- ChEBI: 5762
- KNApSAcK: C00001415
- J-GLOBAL: J244.733I
